DBH
Organism: Homo sapiens
Identifier: P09172
Protein name: Dopamine beta-hydroxylase

Regulation collected from pathway and interaction resources:
PHOX2A (Paired mesoderm homeobox protein 2A) induces transcription of DBH [ExTRI, NTNU.Curated, PAZAR, TFactS, TRRUST, DoRothEA confidence D; PMID 10037744, 10644760, 11034547, 11948255, 12609984, 14512028, 16280598, 21241805, 9341190, 9763470, 9798905]
PHOX2B (Paired mesoderm homeobox protein 2B) induces transcription of DBH [ExTRI, GEREDB, GOA, PAZAR, TRRUST, DoRothEA confidence D; PMID 10395798, 11034547, 15888479, 16280598, 19573018, 20875861, 23873030, 9798905]
SP1 (Transcription factor Sp1) induces transcription of DBH [DoRothEA-A, ExTRI, NTNU.Curated, PAZAR, RegNetwork, TFactS, TRED, TRRD, DoRothEA confidence A; PMID 18338249, 8753872, 9341190, 9763470]
CREB1 (Cyclic AMP-responsive element-binding protein 1) induces transcription of DBH [DoRothEA-A, ExTRI, NTNU.Curated, PAZAR, RegNetwork, TRED, DoRothEA confidence A; PMID 8753872, 9341190, 9763470]
FOSB+JUN complex induces transcription of DBH [ExTRI, GEREDB, NTNU.Curated; PMID 10908602, 8597411, 9727025]
FOSB+JUNB complex induces transcription of DBH [ExTRI, GEREDB, NTNU.Curated; PMID 10908602, 8597411, 9727025]
FOSB+JUND complex induces transcription of DBH [ExTRI, GEREDB, NTNU.Curated; PMID 10908602, 8597411, 9727025]
FOSL1+JUN complex induces transcription of DBH [ExTRI, GEREDB, NTNU.Curated; PMID 10908602, 8597411, 9727025]
FOSL1+JUNB complex induces transcription of DBH [ExTRI, GEREDB, NTNU.Curated; PMID 10908602, 8597411, 9727025]
FOSL1+JUND complex induces transcription of DBH [ExTRI, GEREDB, NTNU.Curated; PMID 10908602, 8597411, 9727025]
FOSL2+JUN complex induces transcription of DBH [ExTRI, GEREDB, NTNU.Curated; PMID 10908602, 8597411, 9727025]
FOSL2+JUNB complex induces transcription of DBH [ExTRI, GEREDB, NTNU.Curated; PMID 10908602, 8597411, 9727025]
FOSL2+JUND complex induces transcription of DBH [ExTRI, GEREDB, NTNU.Curated; PMID 10908602, 8597411, 9727025]
FOS+JUN complex induces transcription of DBH [ExTRI, GEREDB, NTNU.Curated; PMID 10908602, 8597411, 9727025]
FOS+JUNB complex induces transcription of DBH [ExTRI, GEREDB, NTNU.Curated; PMID 10908602, 8597411, 9727025]
FOS+JUND complex induces transcription of DBH [ExTRI, GEREDB, NTNU.Curated; PMID 10908602, 8597411, 9727025]
HAND2 (Heart- and neural crest derivatives-expressed protein 2) induces transcription of DBH [ExTRI, TRRUST, DoRothEA confidence D; PMID 14512028, 16280598, 16943277]
JUN complex induces transcription of DBH [ExTRI, GEREDB, NTNU.Curated; PMID 10908602, 8597411, 9727025]
JUNB complex induces transcription of DBH [ExTRI, GEREDB, NTNU.Curated; PMID 10908602, 8597411, 9727025]
JUNB+JUND complex induces transcription of DBH [ExTRI, GEREDB, NTNU.Curated; PMID 10908602, 8597411, 9727025]
JUND complex induces transcription of DBH [ExTRI, GEREDB, NTNU.Curated; PMID 10908602, 8597411, 9727025]
JUN+JUNB complex induces transcription of DBH [ExTRI, GEREDB, NTNU.Curated; PMID 10908602, 8597411, 9727025]
JUN+JUND complex induces transcription of DBH [ExTRI, GEREDB, NTNU.Curated; PMID 10908602, 8597411, 9727025]
TFAP2A (Transcription factor AP-2-alpha) induces transcription of DBH [DoRothEA-A, ExTRI, NTNU.Curated, PAZAR, RegNetwork, TRED, TRRUST, DoRothEA confidence A; PMID 11146001, 7616204, 9763470]
GATA3 (Trans-acting T-cell-specific transcription factor GATA-3) induces transcription of DBH [ExTRI, TFactS; PMID 16943277, 18338249]
YY1 (Transcriptional repressor protein YY1) induces transcription of DBH [GEREDB, PAZAR, TRRUST, DoRothEA confidence D; PMID 8753872, 9705334]
CTNNB1 (Catenin beta-1) induces transcription of DBH [TFactS; PMID 12782598]
EGR1 (Early growth response protein 1) represses transcription of DBH [ExTRI, PAZAR, TFactS, DoRothEA confidence D; PMID 18190898]
FOS (Protein c-Fos) induces transcription of DBH [ExTRI, GEREDB, NTNU.Curated; PMID 9727025]
FOSL2 (Fos-related antigen 2) induces transcription of DBH [NTNU.Curated; PMID 10908602]
MEF2A (Myocyte-specific enhancer factor 2A) induces transcription of DBH [HTRI, HTRIdb, DoRothEA confidence D; PMID 20009769]
MYCN (N-myc proto-oncogene protein) induces transcription of DBH [HTRI, HTRIdb, DoRothEA confidence D; PMID 20009769]
NR3C1 (Glucocorticoid receptor) induces transcription of DBH [ExTRI, NTNU.Curated; PMID 7984052]
REPIN1 (DNA-binding protein REPIN1) regulates transcription of DBH [PAZAR; PMID 18338249]
Binding partners, no direction known: DBH [HINT, HPRD; PMID 27152332, 3972830]

Intercellular roles and location: extracellular, intracellular, intracellular intercellular related, ligand, receptor, secreted, transmembrane, transmembrane predicted